Pathway figure: Mammalian PUFA synthesis pathway showing the n-3 PUFA pathway and the n-6 PUFA pathway, including the enzymes responsible for the elongation and desaturation steps
Paper: Non-dietary factors associated with n-3 long-chain PUFA levels in humans – a systematic literature review. Renate H. M. de Groot, et al. Br J Nutr. 2019 Apr 14;121(7):793-808. PMC6521789, F6
Automatic matches of the figure's words to Homo sapiens gene names (unchecked): ACD, FADS2, FADS1, ELOA

Caption: Mammalian PUFA synthesis pathway showing the n-3 PUFA pathway and the n-6 PUFA pathway, including the enzymes responsible for the elongation and desaturation steps. ELOVL, elongation of very long-chain fatty acid; DPA, docosapentaenoic acid.
